# MAP2K3
Type: protein
Organism: Homo sapiens
Identifier: P46734
Protein name: Dual specificity mitogen-activated protein kinase kinase 3

Targets:
- MAP2K3 up-regulates DYRK1B by phosphorylation. PMID 11980910
- MAP2K3 up-regulates MAPK12 by phosphorylation. PMID 11062067
- MAP2K3 up-regulates the activity of MAPK13 by phosphorylation at Tyr182, Thr180. PMID 10066767
- MAP2K3 up-regulates the activity of MAPK14 by phosphorylation at Tyr182, Thr180. PMID 8622669, PMID 7839144, PMID 7535770
- MAP2K3 up-regulates the activity of p38 (protein family) by phosphorylation. PMID 7839144